# WASH complex, variant WASH3P/WASHC2A
Organism: Homo sapiens
Complex Portal accession: CPX-1174
Also called: WASP and Scar homologue complex; SHRC; WASH regulatory complex

Acts as a nucleation-promoting factor to stimulate the Arp2/3 complex to mediate actin polymerisation and create patches of actin filaments on early endosomes that may be involved in the production and/or scission of endosomal tubules. The complex is required for the trafficking of specific proteins as actin filaments also mediate myosin-driven short-range movement of proteins within endosomal compartments. The WASH complex is recruited to endosomes by the retromer complex. WASH genes duplicated to multiple chromosomal ends during evolution, and the WASH repertoire of humans, and therefore the number of complex variants, may vary among individuals.

Properties: The complex is maintained in an inactive conformation through inter- and intramolecular interactions that can be disrupted by specific signal inputs leading to release of the inhibited VCA domain of WASH3P and subsequent activity towards Arp2/3.

Gene Ontology: early endosome membrane (GO:0031901); WASH complex (GO:0071203); regulation of Arp2/3 complex-mediated actin nucleation (GO:0034315); endosomal transport (GO:0016197)

Components:
WASH3P (Putative WAS protein family homolog 3, UniProt C4AMC7)
WASHC5 (WASH complex subunit 5, UniProt Q12768)
WASHC4 (WASH complex subunit 4, UniProt Q2M389)
WASHC2A (WASH complex subunit 2A, UniProt Q641Q2)
WASHC3 (WASH complex subunit 3, UniProt Q9Y3C0)

Disease: Mental retardation, autosomal recessive 43 (MRT43): A disorder characterized by significantly below average general intellectual functioning associated with impairments in adaptive behavior and manifested during the developmental period. This condition is linked to mutation of WASHC4 protein and destabilization of the WASH complex.
hu.MAP: huMAP3_05454.1
Evidence: biological system reconstruction evidence based on inference from background scientific knowledge used in manual assertion (ECO:0005547)
References: PMID 18159949, PMID 23721880